Curated chemical-gene interactions, Comparative Toxicogenomics Database
Organism: Homo sapiens

The compound results in increased expression of protein:
- AURKB, BAX, BUB1B, CDKN1A, DDIT3, HSPA5, MAD2L1, TP53, XBP1 (PMID 24638265)

The compound results in decreased expression of protein:
- BCL2, BCL2L1, BID, BIRC5, CCNA2, CCNB1, CDC20, CDK1 (PMID 24638265)

The compound results in increased cleavage of protein:
- CASP3, CASP8, CASP9 (PMID 24638265)

The compound results in increased phosphorylation of protein:
- CHEK1, CHEK2 (PMID 24638265)

The compound results in increased oxidation of protein:
- CRYGD (PMID 30242128)

The compound results in increased expression of protein modified form:
- H2AX (PMID 24638265)

Interactions in context:
- Acetylcysteine inhibits the reaction [[Pentachlorophenol co-treated with the compound] results in increased activity of CASP3 protein] (PMID 30590774)
- [Pentachlorophenol co-treated with the compound] results in increased activity of CASP3 protein (PMID 30590774)
- XIAP protein inhibits the reaction [[Pentachlorophenol co-treated with the compound] results in increased activity of CASP3 protein] (PMID 30590774)
- [Pentachlorophenol co-treated with the compound] results in increased activity of CASP9 protein (PMID 30590774)
- XIAP protein inhibits the reaction [[Pentachlorophenol co-treated with the compound] results in increased activity of CASP9 protein] (PMID 30590774)
- the compound results in increased oxidation of and results in decreased stability of and affects the folding of CRYGD protein mutant form (PMID 30242128)
- [the compound results in increased oxidation of CRYGD protein] which results in increased oxidation of and results in decreased stability of and affects the folding of CRYGD protein mutant form (PMID 30242128)
- [Pentachlorophenol co-treated with the compound] results in decreased expression of HMOX1 mRNA (PMID 30590774)
- XIAP protein inhibits the reaction [[Pentachlorophenol co-treated with the compound] results in decreased expression of HMOX1 mRNA] (PMID 30590774)
- [Pentachlorophenol co-treated with the compound] results in decreased expression of MAPK1 protein modified form (PMID 30590774)
- [Pentachlorophenol co-treated with the compound] results in decreased expression of MAPK3 protein modified form (PMID 30590774)
- [Pentachlorophenol co-treated with the compound] results in decreased expression of NQO1 mRNA (PMID 30590774)
- XIAP protein inhibits the reaction [[Pentachlorophenol co-treated with the compound] results in decreased expression of NQO1 mRNA] (PMID 30590774)
- [Pentachlorophenol co-treated with the compound] results in decreased expression of XIAP protein (PMID 30590774)

Effects on cell and tissue processes:
- [Pentachlorophenol co-treated with the compound] results in increased copper ion import across plasma membrane, in Hepatocytes, Cell Line (PMID 30590774)
- [Pentachlorophenol co-treated with the compound] results in increased copper ion import across plasma membrane, in Hep G2 Cells (PMID 30590774)
- the compound results in decreased microtubule cytoskeleton organization, in Hep G2 Cells (PMID 24638265)
- the compound results in increased negative regulation of mitotic cell cycle, in Hep G2 Cells (PMID 24638265)
- [the compound results in increased oxidation of CRYGD protein mutant form] which results in increased peptidyl-cysteine oxidation, in Cell-Free System (PMID 30242128)
- [[the compound results in increased oxidation of CRYGD protein] which results in increased oxidation of and results in decreased stability of and affects the folding of CRYGD protein mutant form] which results in increased peptidyl-cysteine oxidation, in Cell-Free System (PMID 30242128)
- the compound results in increased peptidyl-cysteine oxidation, in Cell-Free System (PMID 30242128)
- the compound results in increased positive regulation of apoptotic DNA fragmentation, in Hep G2 Cells (PMID 24638265)
- Acetylcysteine inhibits the reaction [[Pentachlorophenol co-treated with the compound] results in increased positive regulation of apoptotic process], in Hep G2 Cells (PMID 30590774)
- Acetylcysteine inhibits the reaction [[Pentachlorophenol co-treated with the compound] results in increased positive regulation of apoptotic process], in Hepatocytes, Cell Line (PMID 30590774)
- [Pentachlorophenol co-treated with the compound] results in increased positive regulation of apoptotic process, in Hepatocytes, Cell Line (PMID 30590774)
- [Pentachlorophenol co-treated with the compound] results in increased positive regulation of apoptotic process, in Hep G2 Cells (PMID 30590774)
- XIAP protein inhibits the reaction [[Pentachlorophenol co-treated with the compound] results in increased positive regulation of apoptotic process], in Hep G2 Cells (PMID 30590774)
- the compound results in increased positive regulation of cell death, in HeLa Cells (PMID 24638265)
- the compound results in increased positive regulation of cell death, in Prostate, Cell Line, Tumor (PMID 24638265)
- the compound results in increased positive regulation of cell death, in Esophagus, Cell Line, Tumor (PMID 24638265)
- Acetylcysteine inhibits the reaction [[Pentachlorophenol co-treated with the compound] results in increased positive regulation of cysteine-type endopeptidase activity involved in apoptotic signaling pathway], in Hepatocytes, Cell Line (PMID 30590774)
- [Pentachlorophenol co-treated with the compound] results in increased positive regulation of cysteine-type endopeptidase activity involved in apoptotic signaling pathway, in Hep G2 Cells (PMID 30590774)
- XIAP protein inhibits the reaction [[Pentachlorophenol co-treated with the compound] results in increased positive regulation of cysteine-type endopeptidase activity involved in apoptotic signaling pathway], in Hep G2 Cells (PMID 30590774)
- the compound results in increased positive regulation of cytosolic calcium ion concentration, in Hep G2 Cells (PMID 24638265)
- the compound results in decreased positive regulation of G2/M transition of mitotic cell cycle, in Hep G2 Cells (PMID 24638265)
- the compound results in decreased positive regulation of mitochondrial membrane potential, in Hep G2 Cells (PMID 24638265)
- the compound results in increased positive regulation of mitotic cell cycle spindle assembly checkpoint, in Hep G2 Cells (PMID 24638265)
- [the compound results in increased oxidation of CRYGD protein mutant form] which results in increased positive regulation of protein homooligomerization, in Cell-Free System (PMID 30242128)
- [[the compound results in increased oxidation of CRYGD protein] which results in increased oxidation of and results in decreased stability of and affects the folding of CRYGD protein mutant form] which results in increased positive regulation of protein homooligomerization, in Cell-Free System (PMID 30242128)
- the compound results in increased positive regulation of protein homooligomerization, in Cell-Free System (PMID 30242128)
- the compound results in increased positive regulation of reactive oxygen species biosynthetic process, in Hep G2 Cells (PMID 24638265)
- [Pentachlorophenol co-treated with the compound] affects positive regulation of reactive oxygen species biosynthetic process, in Hepatocytes, Cell Line (PMID 30590774)
- [Pentachlorophenol co-treated with the compound] affects positive regulation of reactive oxygen species biosynthetic process, in Hep G2 Cells (PMID 30590774)
- XIAP protein inhibits the reaction [[Pentachlorophenol co-treated with the compound] affects positive regulation of reactive oxygen species biosynthetic process], in Hep G2 Cells (PMID 30590774)
- Acetylcysteine inhibits the reaction [[Pentachlorophenol co-treated with the compound] affects regulation of mitochondrial membrane potential], in Hepatocytes, Cell Line (PMID 30590774)
- Acetylcysteine inhibits the reaction [[Pentachlorophenol co-treated with the compound] affects regulation of mitochondrial membrane potential], in Hep G2 Cells (PMID 30590774)
- [Pentachlorophenol co-treated with the compound] affects regulation of mitochondrial membrane potential, in Hepatocytes, Cell Line (PMID 30590774)
- [Pentachlorophenol co-treated with the compound] affects regulation of mitochondrial membrane potential, in Hep G2 Cells (PMID 30590774)

Compound: copper-1,10-phenanthroline (MeSH C464760)
